EC 6.2.1.62: 3,4-dihydroxybenzoate-[aryl-carrier protein] ligase (BRENDA)
MetaCyc pathways: petrobactin biosynthesis

Protein in Bacillus anthracis: studied in [Pfleger 2007]
Natural substrates and products in Bacillus anthracis: ATP + 3,4-dihydroxybenzoate + holo-[aryl-carrier protein] -> AMP + diphosphate + 3,4-dihydroxybenzoyl-[aryl-carrier protein] (the enzyme is involved in petrobactin biosynthesis) [Pfleger 2007]
Substrates and products in Bacillus anthracis: (3,4-dihydroxybenzoyl)adenylate + holo-[aryl-carrier protein] -> AMP + 3,4-dihydroxybenzoyl-[aryl-carrier protein] (the adenylation domain of the enzyme catalyses the activation of 3,4-dihydroxybenzoate to (3,4-dihydroxybenzoyl)adenylate, followed by the transfer of the activated compound to the free thiol of a phosphopantetheine arm of an aryl-carrier protein domain) [Pfleger 2007]; ATP + 3,4-dihydroxybenzoate -> diphosphate + (3,4-dihydroxybenzoyl)adenylate (the adenylation domain of the enzyme catalyses the activation of 3,4-dihydroxybenzoate to (3,4-dihydroxybenzoyl)adenylate, followed by the transfer of the activated compound to the free thiol of a phosphopantetheine arm of an aryl-carrier protein domain) [Pfleger 2007]; ATP + 3,4-dihydroxybenzoate + holo-[aryl-carrier protein] -> AMP + diphosphate + 3,4-dihydroxybenzoyl-[aryl-carrier protein] (the adenylation domain of the enzyme catalyses the activation of 3,4-dihydroxybenzoate to (3,4-dihydroxybenzoyl)adenylate, followed by the transfer of the activated compound to the free thiol of a phosphopantetheine arm of an aryl-carrier protein domain) [Pfleger 2007]; ATP + 3,5-dihydroxybenzoic acid + holo-[aryl-carrier protein] -> AMP + diphosphate + 3,5-dihydroxybenzoyl-[aryl-carrier protein] (about 20% of the activity compared to 3,4-dihydroxybenzoate) [Pfleger 2007]; ATP + 3-chloro-4-hydroxybenzoic acid + holo-[aryl-carrier protein] -> AMP + diphosphate + 3-chloro-4-hydroxybenzoyl-[aryl-carrier protein] (about 5% of the activity compared to 3,4-dihydroxybenzoate) [Pfleger 2007]; ATP + 3-hydroxybenzoic acid + holo-[aryl-carrier protein] -> AMP + diphosphate + 3-hydroxybenzoyl-[aryl-carrier protein] (about 5% of thze activity compared to 3,4-dihydroxybenzoate) [Pfleger 2007]; ATP + 4-fluoro-3-hydroxybenzoic acid + holo-[aryl-carrier protein] -> AMP + diphosphate + 4-fluoro-3-hydroxybenzoyl-[aryl-carrier protein] (about 5% of the activity compared to 3,4-dihydroxybenzoate) [Pfleger 2007]; ATP + 4-hydroxybenzoic acid + holo-[aryl-carrier protein] -> AMP + diphosphate + 4-hydroxybenzoyl-[aryl-carrier protein] (about 60% of the activity compared to 3,4-dihydroxybenzoate) [Pfleger 2007]
Inhibitors (-) in Bacillus anthracis: 3,4-dihydroxybenzoate (substrate inhibition) [Pfleger 2007]; ATP (substrate inhibition) [Pfleger 2007]
Ki in Bacillus anthracis: 0.035 mM for 3,4-dihydroxybenzoate (pH 7.5, temperature not specified in the publication) [Pfleger 2007]; 54 mM for ATP (pH 7.5, temperature not specified in the publication) [Pfleger 2007]
KM in Bacillus anthracis: 0.0031 mM for 3,4-dihydroxybenzoate (pH 7.5, temperature not specified in the publication) [Pfleger 2007]; 0.216 mM for ATP (pH 7.5, temperature not specified in the publication) [Pfleger 2007]
kcat in Bacillus anthracis: 0.118 s-1 for 3,4-dihydroxybenzoate (pH 7.5, temperature not specified in the publication) [Pfleger 2007]; 0.152 s-1 for ATP (pH 7.5, temperature not specified in the publication) [Pfleger 2007]
kcat/KM in Bacillus anthracis: 0.7 mM-1 s-1 for ATP (pH 7.5, temperature not specified in the publication) [Pfleger 2007]; 30.06 mM-1 s-1 for 3,4-dihydroxybenzoate (pH 7.5, temperature not specified in the publication) [Pfleger 2007]
Function in Bacillus anthracis: physiological function (the enzyme is involved in petrobactin biosynthesis) [Pfleger 2007]
Subunits in Bacillus anthracis: x * 47000, His-tagged enzyme, SDS-PAGE [Pfleger 2007]
Molecular weight in Bacillus anthracis: 47000 Da (His-tagged enzyme, SDS-PAGE) [Pfleger 2007]
Cloning in Bacillus anthracis: expression in Escherichia coli BLR(DE3) [Pfleger 2007]
Names used in Bacillus anthracis: 3,4-dihydroxybenzoic acid-AMP ligase [Pfleger 2007]; asbC [Pfleger 2007]

References:
[Pfleger 2007] Pfleger, B.F.; Lee, J.Y.; Somu, R.V.; Aldrich, C.C.; Hanna, P.C.; Sherman, D.H. Characterization and analysis of early enzymes for petrobactin biosynthesis in Bacillus anthracis (2007), Biochemistry, 46, 4147-4157 .